Schematic diagram showing the cardioprotective effects of YWPC on DOX‐induced cardiotoxicity
Yellow Wine Polyphenolic Compounds prevents Doxorubicin‐induced cardiotoxicity through activation of the Nrf2 signalling pathway. Hui Lin, et al. J Cell Mol Med. 2019 Sep;23(9):6034-6047. PMC6714138, Figure 8

Schematic diagram showing the cardioprotective effects of YWPC on DOX‐induced cardiotoxicity. DOX, doxorubicin; YWPC, Yellow Wine Polyphenolic Compounds

Text mining of the figure suggests these Homo sapiens genes: KEAP1, NQO1, GCLM, CAT, TGFB1, SMAD3, BCL2
